T20D3.8, Protein T20D3.8 (Caenorhabditis elegans)

Lipid-related gene in the LIPID MAPS Proteome Database (LMP008233). Gene ID 177765. UniProt O01259.

Synonyms: CELE_T20D3.8
GO function: phosphatidylinositol N-acetylglucosaminyltransferase activity (IEA)
GO process: GPI anchor biosynthetic process (IEA)
GO component: integral component of membrane (IEA); nucleus (IDA)
Domains: Phosphatidylinositol N-acetylglucosaminyltransferase subunit C